Complex: MED1-RXRA-VDR complex
Species: Homo sapiens
Database: CORUM
Description: When RXR-VDR heterodimers are bound to a specific VDR (vitamin D receptor) response element, addition of a saturating concentration of vitamin D3 induced a robust interaction with MED1 receptor binding domain, whereas addition of a saturating concentration of 9-cis retinoic acid had no effect.
Synonyms: TRAP220-RXRA-VDR complex
Functions: nucleus; cellular response to vitamin D
Drugs: Using streptavidin-agarose precipitation experiments, it was shown that vitamin D3 increases formation of the MED1-RXRA-VDR complex (PMID: 10891484).
Cell line: in vitro
Purification: coimmunoprecipitation
Reference: PMID 10891484

Subunits (3):
- MED1 (mediator complex subunit 1): Mediator of RNA polymerase II transcription subunit 1
- RXRA (retinoid X receptor alpha): Retinoic acid receptor RXR-alpha
- VDR (vitamin D receptor): Vitamin D3 receptor
